Alpk3 (MGI:MGI:2151224)
GO-CAM causal activity model. Organism: Mus musculus.

Annotated activities:
- Alpk3 acts causally upstream of or within cardiac muscle cell development [mutant phenotype: PMID 21441111]
- Alpk3 acts causally upstream of or within heart development [mutant phenotype: PMID 11418590]
Other statements:
- Alpk3 (located in nucleus) [direct assay: PMID 11418590]